# methylxanthine N1-demethylase
EC 1.14.13.178
Class: Oxidoreductases > Acting on paired donors, with incorporation or reduction of molecular oxygen > With NADH or NADPH as one donor, and incorporation of one atom of oxygen into the other donor
Systematic name: caffeine:oxygen oxidoreductase (N1-demethylating)
Also called: ndmA (gene name)

[Reaction]
(1) caffeine + O2 + NAD(P)H + H+ = theobromine + NAD(P)+ + H2O + formaldehyde
(2) theophylline + O2 + NAD(P)H + H+ = 3-methylxanthine + NAD(P)+ + H2O + formaldehyde
(3) paraxanthine + O2 + NAD(P)H + H+ = 7-methylxanthine + NAD(P)+ + H2O + formaldehyde

[Reactions in KEGG]
1-Methylxanthine + NADH + H+ + Oxygen <=> Xanthine + NAD+ + Formaldehyde + H2O (R07969)
1-Methylxanthine + NADPH + H+ + Oxygen <=> Xanthine + NADP+ + Formaldehyde + H2O (R07970)
Caffeine + NADH + H+ + Oxygen <=> Theobromine + NAD+ + Formaldehyde + H2O (R07955)
Caffeine + NADPH + H+ + Oxygen <=> Theobromine + NADP+ + Formaldehyde + H2O (R07956)
Theophylline + NADH + H+ + Oxygen <=> 3-Methylxanthine + NAD+ + Formaldehyde + H2O (R07973)
Theophylline + NADPH + H+ + Oxygen <=> 3-Methylxanthine + NADP+ + Formaldehyde + H2O (R07974)
1,7-Dimethylxanthine + NADH + H+ + Oxygen <=> 7-Methylxanthine + NAD+ + Formaldehyde + H2O (R07957)
1,7-Dimethylxanthine + NADPH + H+ + Oxygen <=> 7-Methylxanthine + NADP+ + Formaldehyde + H2O (R07958)

[Substrates]
caffeine; O2; NADH; NADPH; H+; theophylline; paraxanthine

[Products]
theobromine; NAD+; NADP+; H2O; formaldehyde; 3-methylxanthine; 7-methylxanthine

[Pathways]
Caffeine metabolism (map00232)
Metabolic pathways (map01100)
Biosynthesis of secondary metabolites (map01110)
Microbial metabolism in diverse environments (map01120)

[Comment]
A non-heme iron oxygenase. The enzyme from the bacterium Pseudomonas putida shares an NAD(P)H-FMN reductase subunit with EC 1.14.13.179, methylxanthine N3-demethylase, and has a 5-fold higher activity with NADH than with NADPH [2]. Also demethylate 1-methylxantine with lower efficiency. Forms part of the degradation pathway of methylxanthines.

[Orthologs]
methylxanthine N1-demethylase (ndmA, K21722)

[History]
EC 1.14.13.178 created 2013

[References]
Summers RM et al. Characterization of a broad-specificity non-haem iron N-demethylase from Pseudomonas putida CBB5 capable of utilizing several purine alkaloids as sole carbon and nitrogen source. Microbiology 157:583-92 (2011) PMID:20966097
Summers RM et al. Novel, highly specific N-demethylases enable bacteria to live on caffeine and related purine alkaloids. J Bacteriol 194:2041-9 (2012) PMID:22328667
